ethanol degradation IV

Organism: Homo sapiens
Source: HumanCyc (Pathway Commons 12) PWY66-162

This ethanol degradation pathway begins with conversion of ethanol to acetaldehyde by peroxisomal catalase. The resulting acetaldehyde passes from the peroxisome to the cytoplasm and into the mitochondrial compartment where it is converted to acetate (by mitochondrial aldehyde dehydrogenase). Should acetate be activated to acetyl-CoA within the liver, it would not be oxidized by the Krebs cycle because of the prevailing high ratio of NADH + H / NAD+ within the liver mitochondrial matrix. Consequently, acetate leaves the mitochondrial compartment and the hepatocyte to be metabolised by extra-hepatic tissues. Extrahepatic tissues take up acetate where it is converted to acetyl-CoA (PMID 11420176). Four distinct human ethanol degradation pathways have been described - three oxidative pathways and one nonoxidative pathway. All oxidative pathways mediate the oxidation of ethanol to acetaldehye which is then oxidized to acetate for subsequent extra-hepatic activation to acetyl-CoA (PMID 11420176). Oxidative pathways are differentiated based on the enzyme/mechanism by which ethanol is oxidized to acetaldehyde. The present pathway utilizes peroxisomal catalase with the other two oxidative pathways utilizing endoplasmic reticulum Microsomal Ethanol Oxidizing System (MEOS) and cytoplasmic alcohol dehydrogenase, respectively. MEOS is also known as Cytochrome P450 2E1.The nonoxidative pathway is less well characterized but produces fatty acid ethyl esters (FAEEs) as primary end products (PMID 12456329). Oxidative and nonoxidative pathways have been demonstrated in a range of tissues including gastric, pancreatic, hepatic and lung. Inhibition of oxidative ethanol degradation pathways raises both hepatic and pancreatic FAEE levels demonstrating that oxidative and nonoxidative pathways are alternative metabolically linked pathways. Pancreatic ethanol metabolism occurs predominantly by the nonoxidative pathway but oxidative routes to acetaldehyde have also been demonstrated in the pancreas - the cytochrome P450 2E1 & alcohol dehydrogenase pathways (PMID 12870777). Ethanol metabolism occurs predominantly in the liver and the resulting oxidative metabolite acetaldehyde is thought to play a role in alcohol induced liver injury. Additionally, there is now solid evidence that FAEEs also play a role in alcoholic pancreatitis (PMID 12065293). Blood and organ levels of FAEEs are raised by ethanol consumption with the highest concentration observed in the pancreas. FAEE generation from ethanol is greater in the pancreas than in any other organ suggesting that the pancreatic pathway contributes to raised blood and organ FAEE levels (PMID 12065293). Under conditions of acute ethanol consumption, the majority of ethanol is degraded by the hepatic oxidative pathways predominantly the alcohol dehydrogenase mediated pathway. However, under conditions of chronic ethanol consumption, hepatic MEOS activity and nonoxidative pathways are induced and quantitatively make a greater contribution to ethanol catabolism. The stimulatory effect of ethanol on Cytochrome P450 2E1 levels results in increased oxygen consumption, production of excess free radicals and increased metabolism of ethanol, vitamin A and testosterone - the chronic effects of which contribute to depletion of antioxidative activity. Antioxidative deficiency (glutathione, vitamin E, phosphatidylcholine) and excess free radicals are believed to subsequently contribute to the progression of alcoholic liver disease (PMID 12901271). Polymorphic loci for genes encoding enzymes of ethanol degradation pathways have been identified and resulting variant isoenzymes characterized and found to exhibit distinct kinetic properties. Indeed, genetically determined differences in ethanol metabolism may, in part, account for the variability of individual susceptibility to the physical complications of alcohol abuse (PMID 3519419).

Steps in order:

Step 1. ethanol + hydrogen peroxide → acetaldehyde + 2 H2O
Equation: ethanol + hydrogen peroxide => 2 H2O + acetaldehyde
Compartment: cytosol
Catalyst: TRP (TYRP1) [membrane] | catalase (EC 1.11.1.6)
Where:
  catalase = complex of 4 catalase monomer
References, PMID: 10666617, 12872997
Next: step 2

Step 2. acetaldehyde + NAD+ + H2O → acetate + NADH + 2 H+
Equation: H2O + NAD+ + acetaldehyde => acetate + NADH + 2 H+
Compartment: cytosol
Catalyst: ALDHI | Fatty aldehyde dehydrogenase (ALDH3A2) [membrane] (EC 1.2.1.3)
Where:
  ALDHI = complex of 4 mitochondrial aldehyde dehydrogenase subunit (ALDH2)
References, PMID: 10631996
Next: step 3

Step 3. acetate + ATP + coenzyme A → acetyl-CoA + AMP + diphosphate
Equation: acetate + ATP + coenzyme A => diphosphate + acetyl-CoA + AMP
Compartment: cytosol
Catalyst: Acyl-CoA synthetase short-chain family member 3, mitochondrial (ACSS3) [cytoplasm] | Acetyl-coenzyme A synthetase 2-like, mitochondrial (ACSS1) [mitochondrion] | ACS (ACSS2); inhibited by acetoacetate; inhibited by propanoate | ACS (ACSS2) (EC 6.2.1.1)
References, PMID: 10843999

Members (7): ACSS1, ACSS2, ACSS3, ALDH2, ALDH3A2, CAT, TYRP1